MYOM1 (myomesin 1, 185kDa)
Signalling relations curated in SPIKE. Organism: Homo sapiens.

- Member of: Myo (family)
- Interacts with: MYOM1 [PMID 18059477]; MYOM1 [PMID 18059477]